Pinaverium bromide (INN)
KEGG drug D07094

Properties
- Formula: C26H41BrNO4. Br
- Exact mass: 589.1402
- Mol weight: 591.42

Efficacy
- Antispasmodic

Targets
- CACNA1S

Pathways of the targets
- Calcium signaling pathway (hsa04020)
- cAMP signaling pathway (hsa04024)

Classification
- Anatomical Therapeutic Chemical (ATC) classification > A ALIMENTARY TRACT AND METABOLISM > A03 DRUGS FOR FUNCTIONAL GASTROINTESTINAL DISORDERS > A03A DRUGS FOR FUNCTIONAL GASTROINTESTINAL DISORDERS > A03AX Other drugs for functional gastrointestinal disorders > A03AX04 Pinaverium
- Target-based classification of drugs > Ion channels > Voltage-gated ion channels > Calcium channels > CACNA1S

Comment
- ATC code: A03AX04

Cross-references
- CAS: 53251-94-8
- PubChem: 51091435
- LigandBox: D07094
- NIKKAJI: J244.081D
